Ortholog: ribonuclease T
KEGG ortholog K03683
Symbol: rnt
EC: 3.1.13.-

Functional classification:
KEGG Orthology (KO) > Brite Hierarchies > Protein families: genetic information processing > Transfer RNA biogenesis
Transfer RNA biogenesis > Prokaryotic type > 3'processing and CCA adding factors > 3'processing factors

Genes in model organisms:
Escherichia coli K-12 MG1655: rnt
Pseudomonas aeruginosa PAO1: rnt

Cross-references:
COG: COG0847

References:
Zuo Y and Deutscher MP. Mechanism of action of RNase T. I. Identification of residues required for catalysis, substrate binding, and dimerization. J Biol Chem 277:50155-9 (2002) doi:10.1074/jbc.M207706200
